MNXR195506: Molybdopterin adenylyltransferase

Reaction: diphosphate + adenylyl-molybdopterin = molybdopterin + H(+) + ATP
Mass and charge balanced.
Compounds:
- diphosphate (MNXM11; chebi:33019), HO7P2, charge -3, SMILES [H]OP(=O)([O-])OP(=O)([O-])[O-]
- adenylyl-molybdopterin (MNXM1369016; chebi:62727), C20H23N10O12P2S2, charge -3, SMILES NC1=NC2=C(N[C@H]3C(S)=C([S-])[C@@H](COP(=O)([O-])OP(=O)([O-])OC[C@H]4O[C@@H](N5C=NC6=C5N=CN=C6N)[C@H](O)[C@@H]4O)O[C@H]3N2)C(=O)N1
- molybdopterin (MNXM1365590; chebi:58698), C10H11N5O6PS2, charge -3, SMILES NC1=NC2=C(N[C@H]3C(S)=C([S-])[C@@H](COP(=O)([O-])[O-])O[C@H]3N2)C(=O)N1
- H(+) (MNXM1; mnx:PROTON), H, charge 1, SMILES [H+]
- ATP (MNXM3; chebi:30616), C10H12N5O13P3, charge -4, SMILES NC1=NC=NC2=C1N=CN2[C@@H]1O[C@H](COP(=O)([O-])OP(=O)([O-])OP(=O)([O-])[O-])[C@@H](O)[C@H]1O
EC numbers: 2.7.7.75 (molybdopterin adenylyltransferase)

The same reaction in each source database:
- BiGG MPTAT (Molybdopterin adenylyltransferase): Adenylated molybdopterin + Diphosphate = ATP C10H12N5O13P3 + H+ + Molybdopterin
- KEGG R09726 (ATP:molybdopterin adenylyltransferase): ATP + Molybdopterin <=> Diphosphate + Adenylated molybdopterin
- MetaCyc RXN-8344: H+ + molybdopterin + ATP => molybdopterin adenine dinucleotide + diphosphate
- Rhea 31331: molybdopterin + ATP + H(+) = adenylyl-molybdopterin + diphosphate
- VMH HMR_7147: h + ATP + Molybdopterin => Diphosphate + Adenylyl-molybdopterin
